Curated chemical-gene interactions, Comparative Toxicogenomics Database
Organism: Mus musculus

The compound results in decreased expression of protein:
- Cdk5, Fyn, Gsk3b (PMID 36027949)

The compound results in decreased secretion of protein modified form:
- App (PMID 36027949)

The compound results in increased phosphorylation of protein:
- Gsk3b (PMID 36027949)

The compound results in decreased phosphorylation of protein:
- Ppp2ca (PMID 36027949)

The compound results in decreased expression of protein modified form:
- Psen1 (PMID 36027949)

Interactions in context:
- the compound results in decreased expression of and results in decreased activity of BACE1 protein (PMID 36027949)
- the compound results in decreased expression of and results in decreased phosphorylation of MAPT protein (PMID 36027949)

Compound: Tolonium Chloride (MeSH D014048)
